LINC01558 (Homo sapiens): relations recorded in Comparative Toxicogenomics Database

LINC01558 is affected by Aflatoxin B2 alpha [PMID 30157460]; N,N-diethyl-m-toluamide [PMID 28991164]; Resveratrol [PMID 23557933]; benzo[a]pyrene [PMID 27901495, 32234424]; fipronil [PMID 28991164]; nickel atom [PMID 24768652, 25583101]; quercitrin [PMID 25193878]; valproic acid [PMID 29154799].